Reaction: 22-hydroxy-docosanoyl-CoA (MNXM114738) + an oxidized flavin (MNXM729100) + H2O (WATER) = docosanoyl-CoA (MNXM726559) + a reduced flavin (MNXM728238) + O2 (MNXM735438)
Not balanced or not checked.
Compounds:
- 22-hydroxy-docosanoyl-CoA (MNXM114738; metacycM:CPD-14826), C43H74N7O18P3S, charge -4, SMILES CC(C)(COP(=O)([O-])OP(=O)([O-])OC[C@H]1O[C@@H](N2C=NC3=C2N=CN=C3N)[C@H](O)[C@@H]1OP(=O)([O-])[O-])[C@@H](O)C(=O)NCCC(=O)NCCSC(=O)CCCCCCCCCCCCCCCCCCCCCO
- an oxidized flavin (MNXM729100; chebi:60531), C12H8N4O2*, charge -1, SMILES [*]N1C2=CC(C)=C(C)C=C2N=C2C(=O)[N-]C(=O)N=C21
- H2O (WATER; mnx:WATER), H2O, charge 0, SMILES [H]O[H]
- docosanoyl-CoA (MNXM726559; chebi:65059), C43H74N7O17P3S, charge -4, SMILES CCCCCCCCCCCCCCCCCCCCCC(=O)SCCNC(=O)CCNC(=O)[C@H](O)C(C)(C)COP(=O)([O-])OP(=O)([O-])OC[C@H]1O[C@@H](N2C=NC3=C2N=CN=C3N)[C@H](O)[C@@H]1OP(=O)([O-])[O-]
- a reduced flavin (MNXM728238; chebi:62787), C12H11N4O2*, charge 0, SMILES [*]N1C2=CC(C)=C(C)C=C2NC2=C1NC(=O)NC2=O
- O2 (MNXM735438; chebi:15379), O2, charge 0, SMILES O=O

The same reaction in each source database:
- MetaCyc: docosanoyl-CoA + a reduced [NADPH-hemoprotein reductase] + dioxygen => 22-hydroxy-docosanoyl-CoA + an oxidized [NADPH-hemoprotein reductase] + H2O

Names: behenate omega-hydroxylase
EC numbers: 1.14.14
Source identifiers: MetaCyc RXN-12155
MetaNetX MNXR117380
